Reaction: L-octanoylcarnitine (MNXM1093480) [side 1] + (R)-carnitine (MNXM1105737) [side 2] = L-octanoylcarnitine (MNXM1093480) [side 2] + (R)-carnitine (MNXM1105737) [side 1]
Mass and charge balanced. Transport between compartments.

The same reaction in each source database:
- BiGG: L-Carnitine [cytosol] + L-octanoylcarnitine [mitochondrion] = L-Carnitine [mitochondrion] + L-octanoylcarnitine [cytosol]
- BiGG: L-Carnitine [peroxisome] + L-octanoylcarnitine [cytosol] = L-Carnitine [cytosol] + L-octanoylcarnitine [peroxisome]

Names: Octanoyl-l-carnitine:carnitine antiport (Cytosol to mitochondira); Octanoyl-l-carnitine:carnitine antiport (Peroxisome to cytosol)

Source identifiers: BiGG CARN80t_m, BiGG OCTCARN_tc
MetaNetX MNXR155040
